Text mining of the figure suggests these Homo sapiens genes: NOS1

Caption: Schematic representation illustrating the local mechanisms by which NO released from nNOS into the BNST modulates the cardiovascular responses to restraint stress. (Inhibitory mechanism) The red dotted arrows indicate the pathway related to the predominant inhibitory influence of BNST nitrergic neurotransmission in the control of cardiovascular responses to restraint. The NO synthesized by nNOS stimulates the release of noradrenaline which in turn facilitates local GABA release via activation of α1‐adrenoceptors in GABAergic terminals. The GABA evokes inhibitory postsynaptic currents (IPSCs) via activation of the GABAA receptor. (Facilitatory mechanism) The blue arrows indicate the facilitatory pathway of nitrergic neurotransmission in the BNST in controlling the cardiovascular responses to restraint stress. The NO synthesized by nNOS is a prominent signalling mechanism involved in the effects of NMDA receptor activation (yellow channel). The thickness of the arrows indicates the predominance of the pathways (i.e. inhibitory and facilitatory mechanism). See text for further details.
Paper: Dual role of nitrergic neurotransmission in the bed nucleus of the stria terminalis in controlling cardiovascular responses to emotional stress in rats. Lucas Barretto‐de‐Souza, et al. Br J Pharmacol. 2018 Oct;175(19):3773-3783. PMC6135781, F4
Pathway figure: Schematic representation illustrating the local mechanisms by which NO released from nNOS into the BNST modulates the cardiovascular responses to restraint stress
